One subsystem of Ankrah2021 - Genome scale metabolic model of Drosophila gut microbe Lactobacillus plantarum (BioModels MODEL2002040006), a genome-scale metabolic model of Lactiplantibacillus plantarum: 5 reactions and 5 genes.

reaction | equation | compartment | EC | gene rule | PMID
Glutamate racemase | L-Glutamate <=> D-Glutamate | cytoplasm | 5.1.1.3 | LpDm1_2325 or LpDm1_1487 | -
4-aminobutyrate transaminase | 4-Aminobutanoate + 2-Oxoglutarate => L-Glutamate + Succinic semialdehyde | cytoplasm | 2.6.1.19 | LpDm1_2795 | -
Glutamate Decarboxylase | L-Glutamate + H+ => 4-Aminobutanoate + CO2 | cytoplasm | 4.1.1.15 | LpDm1_2046 | -
Succinate-semialdehyde dehydrogenase (NAD) | H2O + NAD+ + Succinic semialdehyde => 2 H+ + NADH + Succinate | cytoplasm | 1.2.1.24, 1.2.1.16 | LpDm1_2576 | -
Succinate-semialdehyde dehydrogenase (NADP) | H2O + NADP+ + Succinic semialdehyde => 2 H+ + NADPH + Succinate | cytoplasm | 1.2.1.16 | LpDm1_2576 | -

Subsystem: Glutamate metabolism